GATA15 regulon
Arabidopsis thaliana, AGRIS AtRegNet

Regulator gene: AT3G06740, GATA transcription factor 15

Targets (1):
- VND7 (AT1G71930), vascular related NAC-domain protein 7: direct, Taylor-Teeples et al. 2014, PMID 25533953
